One subsystem of iNJ661, a genome-scale metabolic model of Mycobacterium tuberculosis H37Rv: 19 reactions and 29 genes.

- ATP + Bicarbonate + Pyruvate → ADP + H+ + Oxaloacetate + Phosphate in the cytosol. Pyruvate carboxylase (EC 6.4.1.1), encoded by dut [Rv2697c] or pca [Rv2967c]. Rhea 20847, 20844; KEGG R00344; MetaNetX MNXR102391.
- GTP + Oxaloacetate ⇌ CO2 + GDP + Phosphoenolpyruvate in the cytosol. Phosphoenolpyruvate carboxykinase (GTP) (EC 4.1.1.32), encoded by pckA [Rv0211]. Rhea 10388, 10389; KEGG R00431; MetaNetX MNXR102487.
- ATP + Oxaloacetate ⇌ ADP + CO2 + Phosphoenolpyruvate in the cytosol. Phosphoenolpyruvate carboxykinase (EC 4.1.1.49), encoded by pckA [Rv0211]. Rhea 18620, 18618; KEGG R00341; MetaNetX MNXR103099.
- L-Malate + NAD+ ⇌ H+ + NADH + Oxaloacetate in the cytosol. Malate dehydrogenase (EC 1.1.1.37, 1.1.1.299), encoded by mdh [Rv1240]. Rhea 21432, 21433; KEGG R00342; MetaNetX MNXR101439.
- Acetyl-CoA + H2O + Oxaloacetate → Citrate + CoA + H+ in the cytosol. Citrate synthase (EC 2.3.3.16, 2.3.3.1, 2.3.3.3), encoded by citA [Rv0889c] or prpC [Rv1131] or gltA2 [Rv0896]. Rhea 16847, 16846; KEGG R00351; MetaNetX MNXR96920.
- Citrate ⇌ Acetate + Oxaloacetate in the cytosol. Citrate lyase (EC 4.1.3.6), encoded by citE [Rv2498c] or Rv2075c. Rhea 10763, 10762; KEGG R00362; MetaNetX MNXR96731.
- Citrate ⇌ Isocitrate in the cytosol. Aconitate hydratase (EC 4.2.1.3), encoded by acn [Rv1475c]. Rhea 10339, 10336; KEGG R01324; MetaNetX MNXR95384.
- Isocitrate + NADP+ → 2-Oxoglutarate + CO2 + NADPH in the cytosol. Isocitrate dehydrogenase (NADP) (EC 1.1.1.42), encoded by icd1 [Rv3339c] or icd2 [Rv0066c]. Rhea 19629, 19630; KEGG R00267; MetaNetX MNXR100781.
- 2-Oxoglutarate + H+ → CO2 + Succinic semialdehyde in the cytosol. 2 oxoglutarate decarboxylase (EC 4.1.1.71), encoded by Rv1248c. Rhea 10527, 10524; KEGG R00272; MetaNetX MNXR102243.
- CoA + S Succinyldihydrolipoamide → Dihydrolipoamide + Succinyl-CoA in the cytosol. Oxoglutarate dehydrogenase (dihydrolipoamide S-succinyltransferase) (EC 2.3.1.61), encoded by dlaT [Rv2215]. MetaNetX MNXR95656.
- Dihydrolipoamide + NAD+ → H+ + Lipoamide + NADH in the cytosol. Pyruvate dehydrogenase (dihydrolipoamide dehydrogenase) reversible (EC 1.8.1.4), encoded by lpdC [Rv0462] or Rv0843. Rhea 33059, 33060; KEGG R01698; MetaNetX MNXR100066.
- ATP + CoA + Succinate ⇌ ADP + Phosphate + Succinyl-CoA in the cytosol. Succinyl-CoA synthetase (ADP-forming) (EC 6.2.1.5), encoded by sucC [Rv0951] and sucD [Rv0952]. Rhea 17664, 17663; KEGG R00405; MetaNetX MNXR104635.
- FAD + Succinate → FADH2 + Fumarate in the cytosol. Succinate dehydrogenase (EC 1.3.5.1), encoded by (sdhB [Rv3319] and sdhD [Rv3317] and sdhC [Rv3316] and sdhA [Rv3318]) or (Rv0248c and sdhD [Rv3317] and sdhC [Rv3316] and sdhA [Rv3318]) or (sdhD [Rv3317] and sdhC [Rv3316] and Rv0247c and sdhA [Rv3318]). Rhea 30345, 30344; KEGG R00408; MetaNetX MNXR99636.
- Fumarate + H2O ⇌ L-Malate in the cytosol. Fumarase (EC 4.2.1.2), encoded by fum [Rv1098c]. Rhea 12463, 12461; KEGG R01082; MetaNetX MNXR99705.
- Fumarate + Menaquinol 6 ⇌ Menaquinone 6 + Succinate in the cytosol. FRD5 (EC 1.3.99.1), encoded by frdD [Rv1555] and frdA [Rv1552] and frdB [Rv1553] and frdC [Rv1554]. MetaNetX MNXR99640.
- Propanoyl-CoA + Succinate → Propionate (n-C3:0) + Succinyl-CoA in the cytosol. Propanoyl-CoA: succinate CoA-transferase (EC 2.8.3.1), no gene assigned. MetaNetX MNXR103103.
- 2-Demethylmenaquinol 8 + Fumarate → 2-Demethylmenaquinone 8 + Succinate in the cytosol. Fumarate reductase (EC 1.3.99.1), encoded by (sdhB [Rv3319] and sdhD [Rv3317] and sdhC [Rv3316] and sdhA [Rv3318]) or (Rv0248c and sdhD [Rv3317] and sdhC [Rv3316] and sdhA [Rv3318]) or (sdhD [Rv3317] and sdhC [Rv3316] and Rv0247c and sdhA [Rv3318]). MetaNetX MNXR99639.
- Fumarate + Menaquinol 8 → Menaquinone 8 + Succinate in the cytosol. Fumarate reductase, encoded by (sdhB [Rv3319] and sdhD [Rv3317] and sdhC [Rv3316] and sdhA [Rv3318]) or (Rv0248c and sdhD [Rv3317] and sdhC [Rv3316] and sdhA [Rv3318]) or (sdhD [Rv3317] and sdhC [Rv3316] and Rv0247c and sdhA [Rv3318]). Rhea 29216, 29215; MetaNetX MNXR99637.
- FADH2 + Fumarate → FAD + Succinate in the cytosol. FRD (EC 1.3.5.1), encoded by frdD [Rv1555] and frdA [Rv1552] and frdB [Rv1553] and frdC [Rv1554]. Rhea 30345, 30344; KEGG R00408; MetaNetX MNXR99636.

Subsystem: Citric Acid Cycle